PIK3R1 (Homo sapiens): relations recorded in Recon X
The pairs below are inferred automatically from reactions and complexes. Any citations are for those, not for the pair itself.

PIK3R1 catalyses a step that follows the step catalysed by CDIPT [PMID 2425833, 7624799, 7628435, 7713498, 8246984, 9113989 and 3 more]; INPP5B [PMID 7624799, 7713498, 7721860, 7761412, 8246984, 9113989 and 5 more]; INPP5E [PMID 7624799, 7713498, 7721860, 7761412, 8246984, 9113989 and 5 more]; OCRL [PMID 7624799, 7713498, 7721860, 7761412, 8246984, 9113989 and 5 more]; PI4K2A [PMID 164238, 2174051, 7624799, 7713498, 8246984, 8662589 and 23 more]; PI4KB [PMID 164238, 2174051, 7624799, 7713498, 8246984, 8662589 and 10 more]; PIK3C2A [PMID 9043658, 9211928, 10358929, 11493657]; PIK3C2B [PMID 9043658, 9211928, 10358929, 11493657]; PIK3C2G [PMID 9043658, 9211928, 10358929, 11493657]; PIK3C3 [PMID 9043658, 9211928, 10358929, 11493657]; PIK3CA [PMID 9043658, 9211928, 10358929, 11493657]; PIK3CG [PMID 9043658, 9211928, 10358929, 11493657]; PIP4K2A [PMID 164238, 1372019, 1374684, 1381348, 2174051, 2466336 and 134 more]; PIP4K2B [PMID 164238, 1372019, 1374684, 1381348, 2174051, 2466336 and 133 more]; PIP4K2C [PMID 164238, 1372019, 1374684, 1381348, 2174051, 2466336 and 133 more]; PIP5K1A [PMID 164238, 1372019, 1374684, 1381348, 1652056, 2170402 and 180 more]; PIP5K1B [PMID 164238, 1372019, 1374684, 1381348, 1652056, 2174051 and 179 more]; PIP5K1C [PMID 164238, 1372019, 1374684, 1381348, 1652056, 2174051 and 183 more]; PLD2 [PMID 3135804, 7624799, 7628435, 7713498, 8246984, 9113989 and 3 more]; SYNJ1 [PMID 7624799, 7713498, 7721860, 7761412, 8246984, 9113989 and 24 more]; SYNJ2 [PMID 7624799, 7713498, 7721860, 7761412, 8246984, 9113989 and 24 more].
PIK3R1 catalyses a step that precedes the step catalysed by INPP5A [PMID 2174051, 7624799, 7713498, 8246984, 9113989, 10358929 and 2 more]; INPP5B [PMID 1718960, 2174051, 7624799, 7713498, 8246984, 9113989 and 4 more]; INPP5D [PMID 1372019, 1374684, 1381348, 1652056, 2174051, 2466336 and 176 more]; INPP5E [PMID 2174051, 7624799, 7713498, 8246984, 9113989, 10358929 and 4 more]; INPPL1 [PMID 1372019, 1374684, 1381348, 1652056, 2174051, 2466336 and 176 more]; PI4K2A [PMID 7624799, 7628435, 7713498, 8246984, 9113989, 9211928 and 5 more]; PI4KB [PMID 7624799, 7628435, 7713498, 8246984, 9113989, 9211928 and 5 more]; PIP4K2A [PMID 7624799, 7628435, 7713498, 8246984, 9113989, 9211928 and 6 more]; PIP4K2B [PMID 7624799, 7628435, 7713498, 8246984, 9113989, 9211928 and 6 more]; PIP4K2C [PMID 7624799, 7628435, 7713498, 8246984, 9113989, 9211928 and 6 more]; PIP5K1A [PMID 1850246, 1851250, 2174884, 7624799, 7628435, 7713498 and 26 more]; PIP5K1B [PMID 1850246, 1851250, 2174884, 7624799, 7628435, 7713498 and 26 more]; PIP5K1C [PMID 1850246, 1851250, 2174884, 7624799, 7628435, 7713498 and 26 more]; SYNJ1 [PMID 2174051, 7624799, 7713498, 8246984, 8552192, 9113989 and 4 more]; SYNJ2 [PMID 2174051, 7624799, 7713498, 8246984, 9113989, 9388224 and 4 more].
PIK3R1 controls consumption of 1-phosphatidyl-1D-myo-inositol 4,5-bisphosphate [PMID 2174051, 7624799, 7713498, 8246984, 9113989, 12507995 and 3 more]; 1-phosphatidyl-1D-myo-inositol 4-phosphate(3-) [PMID 7624799, 7713498, 8246984, 9113989, 9337861, 9830063 and 1 more]; 1-phosphatidyl-1D-myo-inositol 5-phosphate(3-) [PMID 10358929]; 1-phosphatidyl-1D-myo-inositol(1-) [PMID 7624799, 7628435, 7713498, 8246984, 9113989, 9337861 and 2 more].
PIK3R1 controls production of 1-phosphatidyl-1D-myo-inositol 3,4,5-trisphosphate(7-) [PMID 1372019, 1374684, 1381348, 2174051, 2466336, 2833705 and 123 more]; 1-phosphatidyl-1D-myo-inositol 3,4-bisphosphate(5-) [PMID 7624799, 7713498, 8246984, 9113989, 9337861, 9830063 and 1 more]; 1-phosphatidyl-1D-myo-inositol 3,5-bisphosphate(5-) [PMID 10358929]; 1-phosphatidyl-1D-myo-inositol 3-phosphate(3-) [PMID 7624799, 7628435, 7713498, 8246984, 9113989, 9337861 and 2 more].
PIK3R1 is in a complex with PIK3CA [PMID 10372961, 10508235, 11114738, 13678960, 14681455, 15689573 and 7 more]; PIK3CB [PMID 10372961, 10508235, 11114738, 13678960, 14681455, 15689573 and 7 more]; PIK3CD [PMID 10372961, 10508235, 11114738, 13678960, 14681455, 15689573 and 6 more].